Organism: Paecilomyces divaricatus K5103
Core enzymes: HR-PKS

Genes, in cluster order
- pvL14 (ASK38703.1; 640 aa, +): transketolase PvL14
- pvL13 (ASK38704.1; 500 aa, -): cytochrome P450 monooxygenase PvL13
- pvL12 (ASK38705.1; 502 aa, +): major facilitator superfamily transporter PvL12
- pvL11 (ASK38706.1; 250 aa, -): dienelactone hydrolase PvL11
- pvL10 (ASK38707.1; 513 aa, -): major facilitator superfamily transporter PvL10
- pvL9 (ASK38708.1; 610 aa, +): carboxypeptidase PvL9
- pvL8 (ASK38709.1; 490 aa, -): transcription factor PvL8
- pvL7 (ASK38710.1; 376 aa, +): gluconolactonase PvL7
- pvL6 (ASK38711.1; 446 aa, -): citrate synthase-like protein PvL6
- pvL5 (ASK38712.1; 345 aa, +): 2OG-Fe(II)-dependent dioxygenase PvL5
- pvL4 (ASK38713.1; 505 aa, -): major facilitator superfamily transporter PvL4
- pvL3 (ASK38714.1; 267 aa, +): ketosteroid isomerase-like protein PvL3
- pvL2 (ASK38715.1; 486 aa, -): 2-methylcitrate dehydratase PvL2
- pvL1 (ASK38716.1; 228 aa, +): hydrolase PvL1
- pvpks1 (ASK38717.1; 2451 aa, +): polyketide synthase PvPKS1
- pvR1 (ASK38718.1; 215 aa, -): phosphatidylethanolamine-binding protein-like protein PvR1

References: PMID 28660939, doi:10.1039/c7cc03303f

The cluster makes cornexistin (FunBGCs FBGC00516).